pexidartinib
Homo sapiens, Comparative Toxicogenomics Database, MeSH C000600259

Pexidartinib results in decreased activity of protein:
- CSF1R, FLT3, KIT (PMID 36368339)

Pexidartinib results in decreased secretion of protein:
- CSF1 (PMID 36368339)

Effects on cell and tissue processes:
- pexidartinib results in decreased angiogenesis, in Liver, Cell Line, Tumor (PMID 36368339)
- pexidartinib results in decreased cellular metabolic process, in Hep G2 Cells (PMID 36368339)
- pexidartinib results in decreased cellular metabolic process, in MCF-7 Cells (PMID 36368339)
- pexidartinib results in decreased cellular metabolic process, in A549 Cells (PMID 36368339)
- pexidartinib results in decreased cellular metabolic process, in HT29 Cells (PMID 36368339)
- pexidartinib results in decreased cellular metabolic process, in PC-3 Cells (PMID 36368339)
- pexidartinib results in decreased cellular metabolic process, in U937 Cells (PMID 36368339)
- pexidartinib results in decreased cellular metabolic process, in THP-1 Cells (PMID 36368339)
- pexidartinib results in decreased cellular metabolic process, in Liver, Cell Line, Tumor (PMID 36368339)
- pexidartinib results in decreased cellular metabolic process, in Pancreas, Cell Line, Tumor (PMID 36368339)
- pexidartinib results in decreased cellular metabolic process, in Breast, Cell Line, Tumor (PMID 36368339)
- pexidartinib results in decreased cellular metabolic process, in Prostate, Cell Line, Tumor (PMID 36368339)
- pexidartinib results in decreased cellular metabolic process, in THP-1 Cells, Macrophages (PMID 36368339)
- pexidartinib results in decreased cellular metabolic process, in HEK293 Cells (PMID 36368339)
- pexidartinib results in decreased cellular metabolic process, in Colon, Epithelial Cells, Cell Line (PMID 36368339)
